MNXR160124: O-antigen group O:9 polymerase for a short O antigen length (11-17 repeat units)

Reaction: Periplasmic O antigen group O:9 polysaccharide with a short chain length (15 repeat units) + 4 undecaprenyl diphosphate = 5 Undecaprenyl-diphosphate-galactose-(alpha 1->3)-rhamnose-(alpha 1->4)-mannose-(alpha1->3)-tyvelose
Not balanced or not checked.
Compounds:
- Periplasmic O antigen group O:9 polysaccharide with a short chain length (15 repeat units) (MNXM1092418; biggM:OA9_ST)
- undecaprenyl diphosphate (MNXM1364680; chebi:53042), C55H92O7P2, charge 0, SMILES CC(C)=CCCC(C)=CCCC(C)=CCCC(C)=CCCC(C)=CCCC(C)=CCCC(C)=CCCC(C)=CCCC(C)=CCCC(C)=CCCC(C)=CCOP(=O)(O)OP(=O)(O)O
- Undecaprenyl-diphosphate-galactose-(alpha 1->3)-rhamnose-(alpha 1->4)-mannose-(alpha1->3)-tyvelose (MNXM1094353; biggM:udcdpgal_a1_3_rmn_a1_4_man_a1_3_tyv)

The same reaction in each source database:
- BiGG OA9PST (O-antigen group O:9 polymerase for a short O antigen length (11-17 repeat units)): 4 Undecaprenyl diphosphate + Periplasmic O antigen group O:9 polysaccharide with a short chain length (15 repeat units) = 5 Undecaprenyl-diphosphate-galactose-(alpha 1->3)-rhamnose-(alpha 1->4)-mannose-(alpha1->3)-tyvelose
